# Isocorydine
KEGG compound C09549

Properties
  Formula: C20H23NO4
  Exact mass: 341.1627
  Mol weight: 341.40

Classification
  Phytochemical compounds > Alkaloids > Alkaloids derived from tyrosine > Isoquinoline alkaloids
  Natural toxins > Phytotoxins > Alkaloids > Isoquinoline alkaloids

Cross-references
  CAS: 475-67-2
  PubChem: 11740
  ChEBI: 6000
  KNApSAcK: C00001872
  NIKKAJI: J5.971D
